YGR161W-B (SGD:S000007370)
Organism: Saccharomyces cerevisiae S288C
Type: Gene Ontology causal activity model

Annotated activities:
- YGR161W-B has DNA-directed DNA polymerase activity [PMID 9582191]
- YGR161W-B has RNA binding [PMID 9582191]
- YGR161W-B has RNA nuclease activity [PMID 9582191]
- YGR161W-B has RNA-directed DNA polymerase activity [PMID 9582191]
- YGR161W-B acts in retrotransposition [PMID 9582191]
- YGR161W-B has peptidase activity [PMID 9582191]
- YGR161W-B has zinc ion binding [PMID 30358795]
Other statements:
- YGR161W-B (located in nucleus) [PMID 9448009]
- YGR161W-B (located in retrotransposon nucleocapsid) [PMID 9582191]